Pnliprp2 (MGI:MGI:1336202)
Organism: Mus musculus
Type: Gene Ontology causal activity model

Annotated activities:
- Pnliprp2 acts causally upstream of or within cellular defense response [mutant phenotype: PMID 9813028]
- Pnliprp2 acts causally upstream of or within intestinal lipid catabolic process [mutant phenotype: PMID 9813028]
- Pnliprp2 acts causally upstream of or within response to bacterium [expression pattern: PMID 23012479]